Organism: Escherichia coli O8 (strain IAI1)

Sub-pathway: D-ribose 5-phosphate from beta-D-ribopyranose
Step 1 of 2: D-ribose pyranase, gene rbsD (ECIAI1_3932), UniProt B7M5A4, EC 5.4.99.62
  beta-D-ribopyranose = beta-D-ribofuranose [RHEA:25432]
  Location: Cytoplasm
  Function: Catalyzes the interconversion of beta-pyran and beta-furan forms of D-ribose.
  Evidence for the pathway: by sequence model

Pathway: D-ribose degradation (carbohydrate metabolism) in Escherichia coli O8 (strain IAI1).
